A compound

## Properties
Formula: C7H15O9P
Exact mass: 274.0454
Mol weight: 274.1624

## Reactions
Acetoin + D-Ribose 5-phosphate <=> Acetaldehyde + this compound (R02345, EC 2.2.1.4)

This compound is 1-Deoxy-D-altro-heptulose 7-phosphate.
KEGG compound C04359

## Cross-references
PubChem: 7005
ChEBI: 16421
NIKKAJI: J1.819.882G
